MNXR200322: oligo-alginate lyase

Reaction: 2 4-deoxy-L-erythro-hex-4-enopyranuronate = 4-deoxy-alpha-L-erythro-hex-4-enopyranuronate-alpha-L-guluronate
Mass and charge balanced.
EC numbers: 4.2.2.26 (oligo-alginate lyase)

The same reaction in each source database:
- MetaCyc RXN-23840: 4-deoxy-alpha-L-erythro-hex-4-enopyranuronate-alpha-L-guluronate => 2 4-deoxy-L-erythro-hex-4-enopyranuronate
